Organism: Nautilia profundicola (strain ATCC BAA-1463 / DSM 18972 / AmH)

Member: Bifunctional protein FolD, gene folD (NAMH_0757), UniProt B9L952, EC 1.5.1.5, 3.5.4.9
  (6R)-5,10-methylene-5,6,7,8-tetrahydrofolate + NADP(+) = (6R)-5,10-methenyltetrahydrofolate + NADPH [RHEA:22812]
  (6R)-5,10-methenyltetrahydrofolate + H2O = (6R)-10-formyltetrahydrofolate + H(+) [RHEA:23700]
  Evidence for the pathway: by sequence model

Pathway: tetrahydrofolate interconversion (one-carbon metabolism) in Nautilia profundicola (strain ATCC BAA-1463 / DSM 18972 / AmH).
